Category: typeII
Organism: Homo sapiens
Source: LOCATE, cls

Members (878):
- A4GALT, A4GNT, AADAC, ABCA13, ABCC5, ABCC6, ABHD14A, ABO, ACBD5, ACE, ACOX2, ACSBG1, ACSL1, ACSL3, ACSL4, ACSL5, ACSL6, ACSM1, ACSS1, ACSS2, ADAMTS4, ADH5, ADIG, ADPGK, AFF2, AFMID, AHR, AIFM1, AIFM2, AJAP1, AKAP1, ALG2, AMACR, AMD1, ANGPTL4, ANKH, ANPEP, AP1G2, APOBEC1, ARHGAP26, ARID1B, ARMCX2, ARSG, ART3, ASAH2, ASGR1, ASGR2, ASPH, ATAD3A, ATAD3B
- ATAD3C, ATF6, ATF6B, ATL1, ATP1B1, ATP1B2, ATP1B3, ATP4B, ATP5MF, ATP6AP1, ATRAID, ATRN, AUP1, B3GALNT1, B3GALT2, B3GAT2, B3GAT3, B3GNT2, B3GNT3, B3GNT4, B3GNT5, B4GALNT2, B4GALNT3, B4GALT1, B4GALT2, B4GALT3, B4GALT5, B4GALT6, B4GALT7, B4GAT1, BACE2, BAMBI, BAX, BCAT2, BCL2, BCL2L1, BCL2L10, BCL2L13, BDNF, BET1, BET1L, BEX4, BIK, BIRC6, BMP2K, BMPR1B, BNIP3, BNIP3L, BNIPL, BRI3
- BRSK1, BRSK2, BSG, BST2, BTLA, C16orf54, C1GALT1, C1GALT1C1, C1QTNF6, CADM2, CADM3, CALY, CAMK1, CAMK1D, CAMK2A, CAMK2B, CAMK2G, CAND1, CARD19, CARM1, CASK, CAV1, CAV2, CAV3, CCDC90B, CCNC, CCNE1, CCNO, CD163L1, CD1A, CD1E, CD207, CD209, CD22, CD28, CD38, CD69, CD70, CD72, CD74, CD96, CDAN1, CDC14B, CDC14C, CDCP1, CDH20, CDH23, CDH4, CDH8, CDHR5
- CDKN2A, CDKN3, CDYL, CEND1, CES2, CFHR5, CHEK2, CHODL, CHST12, CHST14, CHST2, CHST3, CHST4, CHST7, CHST9, CIP2A, CISD2, CLCA2, CLCN3, CLEC12A, CLEC1A, CLEC1B, CLEC2B, CLEC4A, CLEC4D, CLEC4E, CLEC4F, CLEC4G, CLEC5A, CLEC6A, CLMN, CLN3, CLPSL1, CLSTN3, CLU, CNMD, CNST, COL17A1, COL25A1, COL6A6, COLEC12, COLQ, COMT, COQ7, CORIN, COX11, COX18, COX4I1, COX4I2, COX6C
- COX7A2, COX7A2L, COX7B, COX7B2, COX8C, CPED1, CREB3, CREB3L1, CREB3L2, CREB3L3, CUL9, CUX1, CYB5A, CYB5B, CYP19A1, CYP1A2, CYP26B1, CYP4B1, CYP4Z1, CYP7A1, DAPK2, DCC, DCLK1, DDO, DGLUCY, DHODH, DIABLO, DIP2A, DKC1, DLK1, DMPK, DMRT2, DNAH3, DNAJA2, DNAJC10, DNAJC30, DNAJC5, DNAJC6, DOCK1, DPH1, DPP10, DPP6, DPP7, DPP8, DSC2, DSG2, DUOX1, DUOXA2, DUSP11, DUSP13B
- ECI2, EDEM1, EEF1AKMT3, EFNB2, ELK4, ELP2, EMD, EML1, EML2, EML4, ENOX2, ENPP1, ENTPD3, ENTPD6, EP400, EPB41L3, EPGN, EPHB1, EPHB6, ERBB2, ERCC6, ERGIC1, ERGIC2, ERLIN1, ERN2, ETNK1, EXOG, EXT1, EXT2, EXTL3, F11R, FAM20B, FAM20C, FAM210A, FAM3A, FAM3B, FANCM, FAR1, FAR2, FASTK, FATE1, FBH1, FBP1, FBXO31, FBXO7, FBXW7, FCAR, FCER2, FCRL2, FGF20
- FGF6, FGF7, FIP1L1, FIS1, FKBP7, FKBP8, FKTN, FLRT1, FNDC5, FOLH1, FOXM1, FOXO1, FRMD5, FSCN2, FTSJ3, FUT10, FUT4, FUT5, FUT6, FUT7, FUT8, FUT9, FXYD2, FXYD5, FZR1, GAL3ST1, GAL3ST4, GALNT1, GALNT10, GALNT12, GALNT15, GALNT3, GALNT6, GALNT8, GALNTL5, GASK1B, GBA1, GBP1, GBP2, GCNT1, GCNT2, GCNT3, GCNT4, GET4, GGTLC2, GIMAP5, GJB6, GK2, GKN1, GLCE
- GLG1, GLT8D2, GNAS, GNS, GOLGA5, GOLIM4, GOLM1, GOLM2, GOSR1, GOSR2, GPAM, GPD2, GPN3, GRHL1, GTPBP1, GYPC, GZMA, HACL1, HDAC10, HEPH, HEXB, HFE, HJV, HLCS, HMOX1, HMOX2, HNRNPL, HOXD11, HPN, HRAS, HS2ST1, HS3ST2, HS6ST1, HS6ST3, HSD17B6, HSD3B1, HSD3B2, HSP90AA2P, HTRA2, HYCC1, ICAM2, ICAM4, IDO1, IER3, IFI27, IL10RB, IL13, IL15RA, IL18RAP, IL25
- IL31RA, ILF2, IMMT, INPP4A, IPO4, IPP, IRAG1, IRAG2, IRX1, ITGA4, ITGAX, ITGB5, ITM2A, ITM2C, JPH1, JPH2, JPH3, JPH4, JRK, KCNE1, KCNE2, KCNE3, KCNIP3, KCNIP4, KDSR, KIR2DL5A, KLRB1, KLRC1, KLRC4, KLRD1, KLRF1, KLRG1, KLRK1, KPNA3, KRT4, KTN1, L2HGDH, LAG3, LAMP1, LARGE1, LDAF1, LETM1, LETMD1, LGALS14, LIFR, LILRB5, LINGO1, LINGO2, LITAF, LNPEP
- LRCH4, LSR, LSS, LST1, LTB, LTBP3, LTK, LVRN, LY6E, LY9, LYSMD3, LYZL2, MAGEA10, MAGEA11, MAGEC1, MAGED1, MAGED4, MAL, MAMDC4, MAN1A1, MAN1C1, MAN2A1, MAN2A2, MANEA, MAOA, MAOB, MAP1A, MAP4K4, MAPKAPK5, MARK1, MARK2, MARK3, MARK4, MCL1, MEN1, MFN2, MFNG, MGAM, MGAT1, MGAT2, MGAT3, MGAT4A, MGAT5, MIA2, MIEF1, MKNK1, MKNK2, MLANA, MLLT10, MME
- MMEL1, MMP15, MMP16, MMP23B, MOGAT2, MOGS, MPG, MRAP, MRI1, MSH5, MSMO1, MSR1, MTDH, MTFP1, MTUS1, MUC13, MUC16, MUSK, MYBL1, MYOF, NAALAD2, NAT10, NAT2, NCKAP1L, NCKIPSD, NCLN, NDC1, NDN, NDRG2, NDRG4, NDST1, NDUFA13, NDUFA4, NDUFA9, NDUFB5, NDUFB8, NEU3, NEU4, NKX2-3, NLGN2, NOL6, NOMO1, NPHP1, NPHS2, NPSR1, NRG1, NRXN3, NSDHL, NSG1, NSG2
- NSMCE3, NTRK1, NUAK2, NUP210, NUP214, OCIAD1, OLR1, OMA1, OPALIN, OPCML, ORC5, OTOF, OXSM, P2RX1, P2RX2, P2RX3, P2RX4, P2RX5, P4HTM, PAG1, PAOX, PARVA, PCDH12, PCNX4, PDCD1, PDCD11, PDCD1LG2, PDE10A, PDPN, PDSS1, PEX11A, PEX11B, PEX13, PEX14, PEX16, PFKL, PGRMC1, PGRMC2, PHEX, PHF6, PHKG2, PIGA, PIK3CG, PISD, PKMYT1, PLA2G2F, PLEC, PLEKHH2, PLN, PLVAP
- PLXNA1, PLXNB2, PMEPA1, PNKD, PNMA8A, PNPLA6, PNPLA8, POLR1A, POR, POTEG, PPIB, PPM1J, PRLR, PRODH2, PRRG3, PSD2, PSKH1, PSMA8, PSMD7, PTPN1, PTPN2, PTPN5, PTPRE, PTPRM, PTPRO, PTPRZ1, PTRH2, RABGAP1, RADIL, RDH10, RDH12, RDM1, RECQL5, RGMB, RGS12, RHOT1, RHOT2, RIF1, RMDN3, RNASEL, RNF144A, RNF144B, RNF170, RNF24, RPGR, RPL14, RPL6, RPS6KA2, RPS6KA4, RPTOR
- RRM2B, RTP1, RTP4, RUNX2, S100A10, SCARA3, SCN1B, SCO2, SCYL3, SDAD1, SDC3, SDCBP, SDK1, SEC11C, SEC22B, SEC61G, SELL, SELP, SEMA4C, SEPTIN4, SERP1, SERPINB13, SERPINB7, SFTPC, SGCB, SGCD, SGCE, SGCG, SGCZ, SGSM3, SH3TC2, SHISA5, SIGIRR, SIGLEC1, SIGLEC11, SIK1, SIK2, SIRPG, SIT1, SLC10A7, SLC1A3, SLC25A15, SLC25A21, SLC25A29, SLC25A35, SLC25A38, SLC25A5, SLC25A52, SLC3A1, SLC3A2
- SLC51B, SLF1, SLITRK5, SLMAP, SLN, SMG9, SMPD1, SNN, SNRK, SNX13, SON, SORCS2, SPAG9, SPAST, SPATA9, SPCS2, SPCS3, SPTLC1, SPTLC2, SREK1, SRPRB, SSR2, ST14, ST3GAL1, ST3GAL2, ST3GAL3, ST3GAL5, ST6GAL1, ST6GALNAC1, ST8SIA1, ST8SIA3, ST8SIA5, ST8SIA6, STIM2, STK35, STOM, STOML1, STOML3, STRADB, STX12, STX16, STX18, STX1A, STX1B, STX2, STX3, STX4, STX5, STX6, STX7
- STX8, STYK1, SUN2, SURF1, SYNE1, SYNE2, SYNE3, SYNJ2BP, SYT1, SYT11, SYT13, SYT2, SYT3, SYT4, SYT7, SYT8, SYT9, TAF1B, TAF6L, TAFAZZIN, TCTN3, TENM1, TENM3, TENM4, TENT4A, TEX14, TEX35, TFF3, THAP11, TIMM21, TIMM50, TLE2, TLR10, TLR2, TLR3, TLR6, TMEM98, TMPO, TMPRSS11D, TMPRSS13, TMPRSS2, TMPRSS4, TMPRSS6, TMPRSS9, TMTC2, TMUB2, TNFRSF10B, TNFRSF13B, TNFRSF13C, TNFRSF14
- TNFRSF17, TNFRSF9, TNFSF10, TNFSF11, TNFSF12, TNFSF13B, TNFSF14, TNFSF4, TNMD, TNRC6A, TOM1L1, TOMM20, TOMM22, TOP1MT, TOR1AIP1, TPM3, TPST1, TRAT1, TREX1, TRIM13, TRIM55, TRO, TRPV5, TSC1, TSEN2, TSLP, TUBGCP6, TYRO3, UBA2, UBE2J1, UBE2J2, UBQLN4, UCHL1, UCHL3, UGGT1, UGT1A6, UGT2B7, ULBP3, ULK1, UMODL1, UQCR11, URGCP, USE1, USO1, USP9X, UTP18, UTY, VAMP1, VAMP2, VAMP3
- VAMP5, VAMP7, VAMP8, VAPA, VAPB, VEGFA, VEZT, VKORC1, VPS33A, VRK2, VTCN1, VTI1B, WBP1, WDFY3, WNT7B, YME1L1, ZBTB48, ZEB1, ZFAND6, ZFPL1, ZFYVE28, ZMYM2, ZMYM5, ZNF589, ZNRF4, ZP3, ZPBP, ZXDA